Interplay Between Non-Canonical NFKB Signaling and Hepatitis B Virus Infection
Interplay Between Non-Canonical NF-κB Signaling and Hepatitis B Virus Infection. Xinyu Lu, et al. Front Immunol. 2021;12:730684. PMC8511458, F2

Non-canonical NF-κB signaling pathway regulates the HBV infection. (A) In hepatocyte, activation of LTB receptor in hepatocyte mediates the non-canonical NF-κB signaling pathway and induce the up-regulated expression of APOBCE3A/B protein, which degrade cccDNA. (B) Targeting cIAPs also mediate the activating the NIK-dependent non-canonical NF-κB signaling pathway and exert the antiviral effect in hepatocyte via TNF-mediated death of infected cells. (C, D) Specific ligation of OX40, BAFFR or CD40 in immune cells might recover the exhausted immune function during HBV infection through the activation of the NIK-dependent non-canonical NF-κB signaling pathway.

Possible Homo sapiens genes, matched automatically to the figure's text: LTBR, TRAF3, APOBEC3B, APOBEC3A, RELB, CD40
Possible Mus musculus genes, matched automatically to the figure's text: Ltbr, Traf3, Relb, Cd40
